Type: protein
Organism: Homo sapiens

Targets:
- [this protein] up-regulates DNAJB1 by phosphorylation at Ser171, Ser151, Ser149. PMID 24309468
- [this protein] up-regulates the activity of FOXO1 by phosphorylation. PMID 23878308
- [this protein] up-regulates the activity of FOXO3 by phosphorylation at Ser215. PMID 21329882
- [this protein] up-regulates the activity of JUN by phosphorylation at Ser63. PMID 32690100
- [this protein] up-regulates the activity of KALRN by phosphorylation at Ser487. PMID 22508986
- [this protein] up-regulates MAPK4 by phosphorylation at Ser186. PMID 1319925
- [this protein] up-regulates the activity of PARK7 by phosphorylation. PMID 25383140
- [this protein] up-regulates the activity of PLA2G4A by phosphorylation at Ser727. PMID 10978317
- [this protein] up-regulates TH by phosphorylation at Ser19. PMID 12421349
- [this protein] up-regulates TP53 by phosphorylation at Ser37. PMID 17254968
- [this protein] down-regulates the activity of RHEB by phosphorylation at Ser130. PMID 21336308
- [this protein] acts, with unknown effect, on EEF2K by phosphorylation at Ser377. PMID 12171600

Regulator: MAPKAPK5
Identifier: Q8IW41
Protein name: MAP kinase-activated protein kinase 5